Ortholog: heme transport system permease protein
KEGG ortholog K25114
Symbol: htsB, isdF

Functional classification
  KEGG Orthology (KO) > Brite Hierarchies > Protein families: signaling and cellular processes > Transporters
  Transporters > ABC transporters, prokaryotic type > Metallic cation, iron-siderophore and vitamin B12 transporters > Heme transporter

Cross-references
  COG: COG0609
  TC: 3.A.1.14

References
  Lei B et al. Identification and characterization of HtsA, a second heme-binding protein made by Streptococcus pyogenes. Infect Immun 71:5962-9 (2003) doi:10.1128/IAI.71.10.5962-5969.2003
  Liu M et al. Direct hemin transfer from IsdA to IsdC in the iron-regulated surface determinant (Isd) heme acquisition system of Staphylococcus aureus. J Biol Chem 283:6668-76 (2008) doi:10.1074/jbc.M708372200
